Pathway figure: IRAK1 functions in the TLR and IL-1B pathway upstream of convergence with the TNFA pathway
Paper: Airway epithelial cell tolerance to Pseudomonas aeruginosa. Qi Wu, et al. Respir Res. 2005;6(1):26-26. PMC1087506, Figure 8
Automatic matches of the figure's words to Homo sapiens gene names (unchecked): MYD88, IRAK4, TRAF6, TRAF2, FOS, JUN, TRADD

Caption: IRAK1 functions in the TLR and IL-1β pathway upstream of convergence with the TNFα pathway. A simplified diagram illustrating portions of the TLR, IL-1β and TNFα signalling pathways. Consistent with our observations, disruption of IRAK1 inhibits TLR and IL-1β, but not TNF, activation of NF-κB.
